TSHR: innate immunity interactions
Curated in InnateDB. Organism: Homo sapiens.

- TSHR physically interacts with PIK3R1 (physical interaction). anti tag coimmunoprecipitation, ovary cell line, PMID 12668683